HMBS (Homo sapiens): relations recorded in Recon X
Pathway Commons derived these pairs by rule from the database's reactions. Any PMIDs belong to those reactions, and may not test the pair.

HMBS catalyses a step that follows the step catalysed by ALAD [PMID 457661, 2875434, 6769048, 7354069, 7354072, 10706561 and 4 more].
HMBS catalyses a step that precedes the step catalysed by AKR1A1 [PMID 2875434, 12009299, 12669231]; AKR1B1 [PMID 2875434, 12009299, 12669231]; CTPS1 [PMID 2875434]; DCTD [PMID 2875434, 7642519, 7685356]; GLUL [PMID 2875434, 6769048, 7354069, 8551033, 9359847, 12773194 and 2 more]; HIBCH [PMID 2875434, 3888072]; LGSN [PMID 2875434]; PNPO [PMID 2875434, 6380540]; RHBG [PMID 1417776, 2875434, 8595899, 10444453, 11024028, 12920597 and 2 more]; SLC12A1 [PMID 2875434, 7629105, 8640224, 10617769, 12657561, 12739168]; SLC12A4 [PMID 2875434, 8663127, 10187864, 10347194, 10600773, 12657561 and 1 more]; SLC12A6 [PMID 2875434, 8663127, 10187864, 10347194, 10600773, 12657561 and 1 more]; SLC12A7 [PMID 2875434, 8663127, 10187864, 10347194, 10600773, 12657561 and 1 more]; SLC24A2 [PMID 2875434, 9478004, 10484410, 10662833, 11294880, 12379639 and 1 more]; SLC9A1 [PMID 2536298, 2581505, 2875434, 7631746, 8199403, 8595899 and 2 more]; SLC9A2 [PMID 2536298, 2581505, 2875434, 7631746, 8199403, 8595899 and 2 more]; SLC9A3 [PMID 2536298, 2581505, 2875434, 7631746, 8199403, 8595899 and 2 more]; UROS [PMID 2875434, 3174619, 3805019, 6769048, 7354069, 7592565 and 2 more].
HMBS controls consumption of porphobilinogen(1-) [PMID 2875434, 6769048, 7354069, 12773194].
HMBS controls production of ammonium [PMID 2875434, 6769048, 7354069, 12773194]; preuroporphyrinogen(8-) [PMID 2875434, 6769048, 7354069, 12773194].